4-nitrobenzylthioinosine
organism not stated, Comparative Toxicogenomics Database, MeSH C001789

4-nitrobenzylthioinosine results in decreased activity of protein:
- SLC29A1 (PMID 10366666)
